arginine/ornithine transport system ATP-binding protein
KEGG ortholog K10025
Symbol: aotP
EC: 7.4.2.1

Pathways:
  ABC transporters (map02010)

Functional classification:
  KEGG Orthology (KO) > Brite Hierarchies > Protein families: signaling and cellular processes > Transporters
  Enzymes > 7. Translocases > 7.4  Catalysing the translocation of amino acids and peptides > 7.4.2  Linked to the hydrolysis of a nucleoside triphosphate > 7.4.2.1  ABC-type polar-amino-acid transporter
  Transporters > ABC transporters, prokaryotic type > Phosphate and amino acid transporters > Arginine/ornithine transporter

Genes in model organisms:
  Pseudomonas aeruginosa PAO1: aotP

Cross-references:
  COG: COG4598
  GO: 0015424
  TC: 3.A.1.3.11

References:
  Nishijyo T et al. Molecular characterization and regulation of an operon encoding a system for transport of arginine and ornithine and the ArgR regulatory protein in Pseudomonas aeruginosa. J Bacteriol 180:5559-66 (1998) PMID:9791103
  Walshaw DL et al. Distribution of a sub-class of bacterial ABC polar amino acid transporter and identification of an N-terminal region involved in solute specificity. FEBS Lett 414:397-401 (1997) PMID:9315727
